EC 1.1.1.13: L-arabinitol 2-dehydrogenase

Reaction catalysed:
- L-arabinitol + NAD(+) = L-ribulose + NADH + H(+)
Other names: L-arabinitol 2-dehydrogenase (ribulose forming)
Class: Oxidoreductases (EC 1.-.-.-) > Acting on the CH-OH group of donors (EC 1.1.-.-) > With NAD(+) or NADP(+) as acceptor (EC 1.1.1.-)
Rhea reactions: L-arabinitol + NAD(+) = L-ribulose + NADH + H(+) (RHEA:21356)
